Text mining of the figure suggests these Homo sapiens genes: ADO, ADA, CD9, CAD, ORAI1

Caption: Schematic presentation of the fusion-activated Ca2+ entry (FACE). AT I cells release ATP to the extracellular space through the P2X7R (ATP receptor that can function as an ATP channel) provoked by mechanical deformation (compression or stretching) [, –]. The extracellular ATP activates the P2Y2Rs on the surface of the AT II cells in a paracrine manner. The G protein-coupled P2Y2 ATP receptor releases DAG and IP3 into the cytoplasm. DAG release leads to the activation of PKC-dependent pathway of fusion of LBs with the cell membrane. IP3 release results in the release of intracellular Ca2+ by stores that are sensitive to IP3 and Ca2+ entry from the extracellular space through several pathways (TRPV2 and STIM1/Orai1). Increased cytoplasmic Ca2+ level also promotes the fusion of the LBs with the cell membrane of the AT II cells. These two processes create a fusion pore causing the P2X4 ATP receptors in the membrane of the LBs to be exposed to extracellular ATP. Activation of these P2X4Rs by extracellular ATP strongly increases the local Ca2+ concentration to a much higher level around the membrane of the fused vesicles (FACE). FACE promotes a significant expansion of the fusion pore resulting in surfactant release by the AT II cells (LBs unpacking) and is accompanied by the FACE-induced cations and water migration from the alveolar space to the subepithelial interstitium. Clearance of the ATP molecules from the extracellular space occurs through the stepwise conversion by ecto-enzymes or by soluble extracellular enzymes (CD39 and CD73) to adenosine (ADO). ADO is returned to the cytoplasm through ENTs or CNTs and converted by ADA to inosine in the cytoplasm or converted by soluble ADA in the extracellular space. AT I alveolar epithelial type I cell, AT II alveolar epithelial type II cell, ER endoplasmic reticulum, LB lamellar body, DAG diacylglycerol, PKC protein kinase C, IP 3 inositol triphosphate, IP 3R inositol triphosphate receptor, a membrane bound glycoprotein complex functioning as a Ca2+ channel sensitive to activation by inositol triphosphate, TRPV2 transient receptor potential cation channel subfamily V member 2, a non-selective cation channel, STIM1 stromal interaction molecule 1, a calcium sensor, Orai1 calcium release-activated calcium channel protein 1, a calcium selective ion channel, CD39 nucleoside triphosphate diphosphohydrolase 1 (NTPD1), NPP nucleotide pyrophosphatase/phosphodiesterase, CD73 5′-nucleotidase (5′-NT), ADA adenosine deaminase, ENTs equilibrative nucleoside transporters 1 and 2, CNTs concentrative nucleoside transporters 1 and 2
Paper: Purinergic signalling links mechanical breath profile and alveolar mechanics with the pro-inflammatory innate immune response causing ventilation-induced lung injury. Djo Hasan, et al. Purinergic Signal. 2017 Sep;13(3):363-386. PMC5563293, F2
Pathway figure: Schematic presentation of the fusion-activated Ca2+ entry (FACE)
